A drug

## Properties
Formula: C60H86N16O13
Exact mass: 1238.6560
Mol weight: 1239.42

## Efficacy
Anti-endometriosis, Gonadotropin-releasing hormone receptor agonist

## Targets
GNRHR

## Pathways of the targets
Neuroactive ligand-receptor interaction (hsa04080)
GnRH signaling pathway (hsa04912)

## Class
Hormonal agent
DG01494  Gonadotropin-releasing hormone (GnRH) receptor agonist

This drug is Buserelin (INN).
KEGG drug D07259
Also called: Tiloryth (TN)

## Classification
Anatomical Therapeutic Chemical (ATC) classification > L ANTINEOPLASTIC AND IMMUNOMODULATING AGENTS > L02 ENDOCRINE THERAPY > L02A HORMONES AND RELATED AGENTS > L02AE Gonadotropin releasing hormone analogues > L02AE01 Buserelin
Drug groups > Hormonal agent > DG01494  Gonadotropin-releasing hormone (GnRH) receptor agonist > DG00729  Buserelin
Target-based classification of drugs > G Protein-coupled receptors > Rhodopsin family > Gonadotropin-releasing hormone > GNRHR

## Comment
ATC code: L02AE01
Chemical structure group: DG00729
Product (DG00729): D01831<JP>

## Cross-references
CAS: 57982-77-1
PubChem: 51091597
LigandBox: D07259
J-GLOBAL: J14.642K
